RHEA:73247: ladanein + S-adenosyl-L-methionine = salvigenin + S-adenosyl-L-homocysteine + H(+)

Left side:
- ladanein: CHEBI:192702; formula C17H14O6, charge 0; SMILES COc1ccc(-c2cc(=O)c3c(O)c(O)c(OC)cc3o2)cc1
- S-adenosyl-L-methionine [S-adenosyl-L-methionine zwitterion]: CHEBI:59789; formula C15H23N6O5S, charge 1; SMILES C[S+](CC[C@H]([NH3+])C(=O)[O-])C[C@H]1O[C@@H](n2cnc3c(N)ncnc32)[C@H](O)[C@@H]1O
Right side:
- salvigenin: CHEBI:192703; formula C18H16O6, charge 0; SMILES COc1ccc(-c2cc(=O)c3c(O)c(OC)c(OC)cc3o2)cc1
- S-adenosyl-L-homocysteine [S-adenosyl-L-homocysteine zwitterion]: CHEBI:57856; formula C14H20N6O5S, charge 0; SMILES Nc1ncnc2c1ncn2[C@@H]1O[C@H](CSCC[C@H]([NH3+])C(=O)[O-])[C@@H](O)[C@H]1O
- H(+) [hydron]: CHEBI:15378; formula H, charge 1; SMILES [H+]
Reaction SMILES (left to right): COC1=CC=C(C2=CC(=O)C3=C(C=C(OC)C(O)=C3O)O2)C=C1.C[S+](CC[C@H]([NH3+])C(=O)[O-])C[C@H]1O[C@@H](N2C=NC3=C2N=CN=C3N)[C@H](O)[C@@H]1O>>COC1=CC=C(C2=CC(=O)C3=C(C=C(OC)C(OC)=C3O)O2)C=C1.NC1=NC=NC2=C1N=CN2[C@@H]1O[C@H](CSCC[C@H]([NH3+])C(=O)[O-])[C@@H](O)[C@H]1O.[H+]
Status: approved, chemically balanced.
Gene Ontology function: GO:0102535 ladanein 6-O-methyltransferase activity
Cross-references: MetaCyc RXN-14752

Enzymes curated in Swiss-Prot (2 proteins, 1 organisms):
- Ocimum basilicum (Sweet basil): FOMT4, Flavonoid 6-O-methyltransferase 4 (K0I210; physiological direction left-to-right; experimental; PMID:22923679); FOMT6, Flavonoid 6-O-methyltransferase 6 (K0I986; physiological direction left-to-right; experimental; PMID:22923679)

Literature: PMID:22923679
